Organellar ribosomal proteins and RNA

Organism: Plasmodium falciparum 3D7
Source: Malaria Parasite Metabolic Pathways (MPMP)

Roles in the map and the genes that fill them:
- PF3D7_0811900: RNA-binding protein, putative
- PF3D7_API04100: 30s ribosomal protein s2, putative
- PF3D7_0713600: ribosomal protein S5, mitochondrial, putative
- PF3D7_0932600
- PF3D7_1463800: ribosomal protein S6, mitochondrial, putative
- PF3D7_0718400: ribosomal protein S8, mitochondrial, putative
- PF3D7_1413400: 30S ribosomal protein S9, putative
- PF3D7_1137100: ribosomal protein s9, mitochondrial, putative
- PF3D7_1460900: ribosomal protein S10, apicoplast, putative
- PF3D7_0317600: 40S ribosomal protein S11, putative
- PF3D7_1454600: ribosomal protein S11, mitochondrial, putative
- PF3D7_0412100: ribosomal protein s12, mitochondrial, mtrps12
- PF3D7_1137500: ribosomal protein s14, apicoplast, putative
- PF3D7_1447300: mitochondrial ribosomal protein S14 precursor, putative
- PF3D7_1106100: ribosomal protein s15, apicoplast, putative
- PF3D7_1310900: ribosomal protein S15, mitochondrial, putativee
- PF3D7_0531200
- PF3D7_1365100: ribosomal protein s17, mitochondrial, mtrps17
- PF3D7_1211500: ribosomal protein S18, mitochondrial
- PF3D7_1027200
- PF3D7_1445300: ribosomal protein S29, mitochondrial, putative
- PF3D7_1312300
- PF3D7_1210000: 50S ribosomal protein L1, apicoplast, putative
- PF3D7_0710900: 50S ribosomal protein L1, mitochondrial, putative
- PF3D7_1132700: 50s ribosomal protein l2, putative
- PF3D7_0918200
- PF3D7_1245400: 50S ribosomal protein L3, mitochondrial, putative
- PF3D7_0822000: mitochondrial ribosomal protein L4 precursor, putative
- PF3D7_API01300: 50s ribosomal protein l4, putative
- PF3D7_0310000
- PF3D7_1363300: 50S ribosomal protein L9, mitochondrial, putative
- PF3D7_0413800
- PF3D7_1110600: ribosomal protein L11, mitochondrial, putative
- PF3D7_0524600: 50S ribosomal protein L12, apicoplast, putative
- PF3D7_0212200
- PF3D7_0214200
- PF3D7_0519100
- PF3D7_1429100: ribosomal protein l15, apicoplast, putative
- PF3D7_1429700: ribosomal protein L15, mitochondrial, putative
- PF3D7_1404400: mitochondrial ribosomal protein L16 precursor, putative
- PF3D7_0522500: 50S ribosomal protein L17, apicoplast, putative
- PF3D7_1431000: ribosomal protein L17, mitochondrial, putative
- PF3D7_0613400: 50s ribosomal protein l18, apicoplast, putative
- PF3D7_0610000
- PF3D7_1474100: ribosomal protein L20, mitochondrial, putative
- PF3D7_0827500: ribosomal protein l21, apicoplast, putative
- PF3D7_1422100: ribosomal protein L21, mitochondrial, putative
- PF3D7_1467400: 50S ribosomal protein L22, apicoplast, putative
- PF3D7_1010800
- PF3D7_1239100: ribosomal protein L23, mitochondrial, putative
- PF3D7_1223900: 50S ribosomal protein L24, putative
- PF3D7_0605000
- PF3D7_1034200: ribosomal protein l27, putative
- PF3D7_0316100: ribosomal protein l27, mitochondrial, putative
- PF3D7_0503000: 50S ribosomal protein L28, apicoplast, putative
- PF3D7_1456600
- PF3D7_1208000: ribosomal protein L29, apicoplast, putative
- PF3D7_0315500
- PF3D7_0810100
- PF3D7_0210400: 50S ribosomal protein L33, putative
- PF3D7_0907800
- PF3D7_1123700: ribosomal protein l37, mitochondrial, putative
- PF3D7_0604200
- PF3D7_1010000: ribosomal protein L43, mitochondrial, putative
- PF3D7_0626900
- PF3D7_1339500: ribosomal protein L49, mitochondrial, putative
- PF3D7_1144100: mitochondrial large subunit ribosomal protein, putative

Category: Physiology > Common for mitochondrion and apicoplast
